MNXR96749: Citrate transport via sodium symport

Reaction: citrate (MNXM1107752) [side 1] + 2 Na(+) (MNXM27) [side 1] = citrate (MNXM1107752) [side 2] + 2 Na(+) (MNXM27) [side 2]
Mass and charge balanced. Transport between compartments.
Compounds:
- citrate (MNXM1107752; chebi:16947), C6H5O7, charge -3, SMILES O=C([O-])CC(O)(CC(=O)[O-])C(=O)[O-]
- Na(+) (MNXM27; chebi:29101), Na, charge 1, SMILES [Na+]

The same reaction in each source database:
- BiGG CITt4_2 (Citrate transport via sodium symport): Citrate [cytosol] + 2 Sodium [cytosol] = Citrate [extracellular] + 2 Sodium [extracellular]
- BiGG CITt4pp (Citrate transport via sodium symport periplasm): Citrate [cytosol] + 2 Sodium [cytosol] = Citrate [periplasm] + 2 Sodium [periplasm]
- Rhea 79471: citrate(out) + 2 Na(+)(out) = citrate(in) + 2 Na(+)(in)
- VMH CITt4_2: 2 Sodium [extracellular] + Citrate [extracellular] => 2 Sodium [cytosol] + Citrate [cytosol]
